Drug: Mitomycin (USP/INN)
KEGG drug D00208
Also called: Mitomycin C (JP18); MMC; Jelmyto (TN); Muamycin (TN)

[Properties]
- Formula: C15H18N4O5
- Exact mass: 334.1277
- Mol weight: 334.33
- Source: Streptomyces caespitosus

[Efficacy]
- Antineoplastic

[Diseases]
- Glaucoma
- Upper tract urothelial cancer
- Adenocarcinoma of the stomach or pancreas

[Targets]
- DNA

[Classification]
- Anatomical Therapeutic Chemical (ATC) classification > L ANTINEOPLASTIC AND IMMUNOMODULATING AGENTS > L01 ANTINEOPLASTIC AGENTS > L01D CYTOTOXIC ANTIBIOTICS AND RELATED SUBSTANCES > L01DC Other cytotoxic antibiotics > L01DC03 Mitomycin
- USP drug classification > Antineoplastics > Antineoplastics, Other > Antineoplastics, Miscellaneous > Mitomycin
- Therapeutic category of drugs in Japan > 1  Agents affecting nervous system and sensory organs > 13  Agents affecting sensory organs > 131  Ophthalmic agents > 1317  Ophthalmic antibiotics
- Therapeutic category of drugs in Japan > 4  Agents affecting cellular function > 42  Antineoplastics > 423  Antibiotics > 4231  Mytomycin C
- Drugs listed in the Japanese Pharmacopoeia > Chemicals

[Comment]
- DNA synthesis inhibitor
- Same as: C06681
- Therapeutic category: 1317 4231
- ATC code: L01DC03
- Product: D00208<JP/US>

[Cross-references]
- CAS: 50-07-7
- PubChem: 7847275
- LigandBox: D00208
- NIKKAJI: J64.512E
